Curated chemical-gene interactions, Comparative Toxicogenomics Database
Organism: Mesocricetus auratus

Effects on cell and tissue processes:
- the compound affects cellular response to metal ion, in Kidney, Cell Line (PMID 8108390)
- MTF1 protein affects the reaction [the compound affects cellular response to metal ion], in Kidney, Cell Line (PMID 8108390)

Compound: Bismuth (MeSH D001729)
